Sialic acid biosynthesis and recycling pathway
Angiopoietin-like 4 based therapeutics for proteinuria and kidney disease. Sumant S. Chugh, et al. Front Pharmacol. 2014;5:23. PMC3933785, F3

Sialic acid biosynthesis and recycling pathway. In humans, sialic acid is synthesized from glucose. The rate limiting step, catalyzed by GNE, is subject to feedback inhibition. ManNAc is the product of this rate limiting step, so exogenous ManNAc supplementation enters the pathway after this step. A substantial amount of sialic acid is recycled via the anion transporter sialin following lysosomal degradation of glycoproteins and glycolipids.

Automatic matches of the figure's words to Homo sapiens gene names (unchecked): GBGT1, OGT, SLC17A5, GNE, ATP7A, GFPT1, MATN1
